Automatic matches of the figure's words to Homo sapiens gene names (unchecked): LEFTY1, LEFTY2, NODAL
Automatic matches of the figure's words to Mus musculus gene names (unchecked): Lefty1, Lefty2, Nodal

Caption: A simplified schematic of the core left-right signaling pathway in the e8.5 (6 somite) mouse embryo. The embryo is viewed from the ventral side to highlight the ventrally located node. Nodal (blue), a TGFβ family ligand, is expressed around the periphery of the mouse node (outlined in black). Leftward fluid flow across the node requires the correct placement and rotation of nodal cilia (green), and leads to expression of Nodal in the left lateral plate mesoderm (LPM). Nodal signaling in the left LPM induces the expression of upregulates its own expression in a positive feedback loop and also induces expression lefty2 and Pitx2. Lefty2 (red) antagonizes the activity of Nodal and limits its range of activity. Nodal made in the left LPM also activates the expression of lefty1 (purple) in the left prospective floor plate, dorsal to the notochord (black line extending anteriorly toward the midline). Lefty1 antagonizes Nodal and prevents the spread of left signaling to the right LPM. The homeodomain transcription factor Pitx2 (yellow) controls later left-sided morphogenetic events. Lack of nodal and Pitx2 expression in the LPM leads to right-sided isomerism in the thorax (e.g. right pulmonary isomerism); bilateral expression of nodal and Pitx2 in the LPM leads to left pulmonary isomerism.
Paper: Morphogenesis of the node and notochord: the cellular basis for the establishment and maintenance of left-right asymmetry in the mouse. Jeffrey D. Lee, et al. Dev Dyn. ;237(12):3464-3476. PMC2593123, F1
Pathway figure: A simplified schematic of the core left-right signaling pathway in the e8.5 (6 somite) mouse embryo
